2-methylpropene degradation (MetaCyc pathway; reactions matched in BKMS-react)

- acetyl-CoA C-myristoyltransferase (EC 2.3.1.155) [Homo sapiens SCP2, ACAA1; Mus musculus Scp2, Acaa1a, Acaa1b]; acetyl-CoA C-acyltransferase (EC 2.3.1.16) [Homo sapiens HADHB, SCP2, ACAA1, ACAA2; Mus musculus Hadhb, Scp2, Acaa1a, Acaa1b, Acaa2; Saccharomyces cerevisiae S288C POT1; Escherichia coli K-12 fadA, fadI; Arabidopsis thaliana KAT1, PED1, KAT5; Bacillus subtilis subsp. subtilis str. 168 fadA]; [acyl-carrier-protein] S-acetyltransferase (EC 2.3.1.38) [Homo sapiens FASN; Mus musculus Fasn; Saccharomyces cerevisiae S288C FAS1]; acetyl-CoA C-acetyltransferase (EC 2.3.1.9) [Homo sapiens ACAT2, ACAA1, ACAT1, ACAA2; Mus musculus Acat2, Acaa1a, Acaa1b, Acat1, Acaa2; Saccharomyces cerevisiae S288C ERG10; Escherichia coli K-12 atoB, yqeF; Arabidopsis thaliana ACCT1, ACCT2; Bacillus subtilis subsp. subtilis str. 168 mmgA]; hydroxymethylglutaryl-CoA reductase (NADPH) (EC 1.1.1.34) [Homo sapiens HMGCR; Mus musculus Hmgcr; Saccharomyces cerevisiae S288C HMG1, HMG2; Arabidopsis thaliana HMG1, HMG2]: 2 acetyl-CoA = CoA + acetoacetyl-CoA
   note: natural substrates
   ids: KEGG R00238; MetaCyc ACETYL-COA-ACETYLTRANSFER-RXN; SABIO-RK 531; BRENDA BR44092
- 3-hydroxybutyryl-CoA dehydrogenase (EC 1.1.1.157) [Bacillus subtilis subsp. subtilis str. 168 mmgB]; 3-hydroxy-2-methylbutyryl-CoA dehydrogenase (EC 1.1.1.178) [Homo sapiens HSD17B10; Mus musculus Hsd17b10]; 3-hydroxyacyl-CoA dehydrogenase (EC 1.1.1.35) [Homo sapiens EHHADH, HSD17B10, HADH; Mus musculus Ehhadh, Hsd17b10, Hadh; Escherichia coli K-12 fadB, fadJ; Arabidopsis thaliana AIM1, MFP2; Bacillus subtilis subsp. subtilis str. 168 fadN]; acetoacetyl-CoA reductase (EC 1.1.1.36): (S)-3-hydroxybutyryl-CoA + NAD+ = acetoacetyl-CoA + NADH
   note: natural substrates
   ids: KEGG R01975; MetaCyc RXN-11662; SABIO-RK 2018; BRENDA BS188053
- assimilatory dimethylsulfide S-monooxygenase (EC 1.14.13.245); alkene monooxygenase (EC 1.14.13.69): isobutene + O2 + NADH + H+ = isobutylene oxide + NAD+ + H2O
   note: natural substrates
   ids: MetaCyc RXN-17588; BRENDA BS417111
- soluble epoxide hydrolase (EC 3.3.2.10) [Homo sapiens EPHX3, EPHX2; Mus musculus Ephx3, Ephx2; Saccharomyces cerevisiae S288C LAP2; Arabidopsis thaliana LKHA4]: 1,2-epoxy-2-methylpropane + H2O = 2-methylpropane-1,2-diol
   note: natural substrates
   ids: MetaCyc RXN-17589
-  (EC 6.2.1.M4): ATP + 2-hydroxy-2-methylpropanoate + coenzyme A = 2-hydroxy-2-methylpropanoyl-CoA + AMP + diphosphate
   note: natural substrates
   ids: MetaCyc RXN-17606
- 2-methyl-1,2-propanediol dehydrogenase (EC 1.1.1.400): 2-methylpropane-1,2-diol + NAD+ = 2-hydroxy-2-methylpropanal + NADH + H+
   note: natural substrates
   ids: MetaCyc RXN-17602; BRENDA BR51642
- 2-hydroxyisobutanoyl-CoA mutase (EC 5.4.99.64): 2-hydroxy-2-methylpropanoyl-CoA = (S)-3-hydroxybutanoyl-CoA
   note: natural substrates
   ids: MetaCyc RXN-17605; BRENDA BR51727
- 2-hydroxy-2-methylpropanal dehydrogenase (EC 1.2.1.98): 2-hydroxy-2-methylpropanal + NAD+ + H2O = 2-hydroxy-2-methylpropanoate + NADH + H+
   note: natural substrates
   ids: MetaCyc RXN-17603; BRENDA BR51647
Gene names in square brackets are Swiss-Prot proteins with that EC number.